Reaction: H2O + Lactobionic acid <-> beta-D-Galactose + D-Gluconate (SABIO-RK)

Trichoderma reesei: beta-galactosidase (EC 3.2.1.23), bga1 (Q70SY0). Source: Characterization of the bga1-encoded glycoside hydrolase family 35 beta-galactosidase of Hypocrea jecorina with galacto-beta-D-galactanase activity (PMID 17381511).
  Lactobionic acid + H2O => D-Gluconate + beta-D-Galactose; rate law Michaelis-Menten; recombinant; pH 5, 30 °C; concentration(unknown compound) 0.001 mg/ml, Vmax 8.3e-07 ± 4e-08 mol s^-1 g^-1, kcat 0.1 ± 0.004 s^-1, kcat/Km(Lactobionic acid) 0.018 ± 0.003 l g^-1 s^-1, Km(Lactobionic acid) 0.01531 ± 0.00234 M